Organism: Pseudomonas aeruginosa PAO1
Location: Cytoplasmic
General function: tRNA processing
Specific function: ligase activity, forming carbon-nitrogen bonds, ATP binding, nucleotide binding

Gene Ontology
Component: cytoplasm
Function: ligase activity, forming carbon-nitrogen bonds; ATP binding; nucleotide binding
Process: tRNA processing

Protein: conserved hypothetical protein (PA3638); also called mesJ